Antiviral response enabled by fbxo3 Drer
GO-CAM causal activity model. Organism: Danio rerio.

Activities:
1. activity of fbxo3 [PMID 32859728]
   is causally upstream of or within antiviral innate immune response [PMID 32859728]

Gene products: fbxo3